Organism: Bos taurus

Pathways
Cardiolipin Biosynthesis CL(18:1(11Z)/22:5(7Z,10Z,13Z,16Z,19Z)/22:5(4Z,7Z,10Z,13Z,16Z)/22:5(4Z,7Z,10Z,13Z,16Z)) (SMP0079032); Cardiolipin Biosynthesis CL(18:1(11Z)/22:5(7Z,10Z,13Z,16Z,19Z)/22:5(4Z,7Z,10Z,13Z,16Z)/22:5(7Z,10Z,13Z,16Z,19Z)) (SMP0079033); Cardiolipin Biosynthesis CL(18:1(11Z)/22:5(7Z,10Z,13Z,16Z,19Z)/22:5(4Z,7Z,10Z,13Z,16Z)/22:6(4Z,7Z,10Z,13Z,16Z,19Z)) (SMP0079034); Cardiolipin Biosynthesis CL(18:1(11Z)/22:5(7Z,10Z,13Z,16Z,19Z)/22:5(7Z,10Z,13Z,16Z,19Z)/16:0) (SMP0079035); Cardiolipin Biosynthesis CL(18:1(11Z)/22:5(7Z,10Z,13Z,16Z,19Z)/22:5(7Z,10Z,13Z,16Z,19Z)/16:1(9Z)) (SMP0079036); Cardiolipin Biosynthesis CL(18:1(11Z)/22:5(7Z,10Z,13Z,16Z,19Z)/22:5(7Z,10Z,13Z,16Z,19Z)/18:0) (SMP0079037); Cardiolipin Biosynthesis CL(18:1(11Z)/22:5(7Z,10Z,13Z,16Z,19Z)/22:5(7Z,10Z,13Z,16Z,19Z)/18:1(11Z)) (SMP0079038); Cardiolipin Biosynthesis CL(18:1(11Z)/22:5(7Z,10Z,13Z,16Z,19Z)/22:5(7Z,10Z,13Z,16Z,19Z)/18:1(9Z)) (SMP0079039); Cardiolipin Biosynthesis CL(18:1(11Z)/22:5(7Z,10Z,13Z,16Z,19Z)/22:5(7Z,10Z,13Z,16Z,19Z)/18:2(9Z,12Z)) (SMP0079040); Cardiolipin Biosynthesis CL(18:1(11Z)/22:5(7Z,10Z,13Z,16Z,19Z)/22:5(7Z,10Z,13Z,16Z,19Z)/20:4(5Z,8Z,11Z,14Z)) (SMP0079041); Cardiolipin Biosynthesis CL(18:1(11Z)/22:5(7Z,10Z,13Z,16Z,19Z)/22:5(7Z,10Z,13Z,16Z,19Z)/22:5(4Z,7Z,10Z,13Z,16Z)) (SMP0079042); Cardiolipin Biosynthesis CL(18:1(11Z)/22:5(7Z,10Z,13Z,16Z,19Z)/22:5(7Z,10Z,13Z,16Z,19Z)/22:5(7Z,10Z,13Z,16Z,19Z)) (SMP0079043); Cardiolipin Biosynthesis CL(18:1(11Z)/22:5(7Z,10Z,13Z,16Z,19Z)/22:5(7Z,10Z,13Z,16Z,19Z)/22:6(4Z,7Z,10Z,13Z,16Z,19Z)) (SMP0079044); Cardiolipin Biosynthesis CL(18:1(11Z)/22:5(7Z,10Z,13Z,16Z,19Z)/22:6(4Z,7Z,10Z,13Z,16Z,19Z)/18:1(11Z)) (SMP0079045); Cardiolipin Biosynthesis CL(18:1(11Z)/22:5(7Z,10Z,13Z,16Z,19Z)/22:6(4Z,7Z,10Z,13Z,16Z,19Z)/18:1(9Z)) (SMP0079046); Cardiolipin Biosynthesis CL(18:1(11Z)/22:5(7Z,10Z,13Z,16Z,19Z)/22:6(4Z,7Z,10Z,13Z,16Z,19Z)/22:5(4Z,7Z,10Z,13Z,16Z)) (SMP0079047); Cardiolipin Biosynthesis CL(18:1(11Z)/22:5(7Z,10Z,13Z,16Z,19Z)/22:6(4Z,7Z,10Z,13Z,16Z,19Z)/22:5(7Z,10Z,13Z,16Z,19Z)) (SMP0079048); Cardiolipin Biosynthesis CL(18:1(11Z)/22:5(7Z,10Z,13Z,16Z,19Z)/22:6(4Z,7Z,10Z,13Z,16Z,19Z)/22:6(4Z,7Z,10Z,13Z,16Z,19Z)) (SMP0079049); Cardiolipin Biosynthesis CL(18:1(11Z)/22:6(4Z,7Z,10Z,13Z,16Z,19Z)/18:1(11Z)/22:6(4Z,7Z,10Z,13Z,16Z,19Z)) (SMP0079050); Cardiolipin Biosynthesis CL(18:1(11Z)/22:6(4Z,7Z,10Z,13Z,16Z,19Z)/18:1(9Z)/16:0) (SMP0079051); Cardiolipin Biosynthesis CL(18:1(11Z)/22:6(4Z,7Z,10Z,13Z,16Z,19Z)/18:1(9Z)/16:1(9Z)) (SMP0079052); Cardiolipin Biosynthesis CL(18:1(11Z)/22:6(4Z,7Z,10Z,13Z,16Z,19Z)/18:1(9Z)/18:0) (SMP0079053); Cardiolipin Biosynthesis CL(18:1(11Z)/22:6(4Z,7Z,10Z,13Z,16Z,19Z)/18:1(9Z)/18:1(11Z)) (SMP0079054); Cardiolipin Biosynthesis CL(18:1(11Z)/22:6(4Z,7Z,10Z,13Z,16Z,19Z)/18:1(9Z)/18:1(9Z)) (SMP0079055); Cardiolipin Biosynthesis CL(18:1(11Z)/22:6(4Z,7Z,10Z,13Z,16Z,19Z)/18:1(9Z)/18:2(9Z,12Z)) (SMP0079056); Cardiolipin Biosynthesis CL(18:1(11Z)/22:6(4Z,7Z,10Z,13Z,16Z,19Z)/18:1(9Z)/20:4(5Z,8Z,11Z,14Z)) (SMP0079057); Cardiolipin Biosynthesis CL(18:1(11Z)/22:6(4Z,7Z,10Z,13Z,16Z,19Z)/18:1(9Z)/22:5(4Z,7Z,10Z,13Z,16Z)) (SMP0079058); Cardiolipin Biosynthesis CL(18:1(11Z)/22:6(4Z,7Z,10Z,13Z,16Z,19Z)/18:1(9Z)/22:5(7Z,10Z,13Z,16Z,19Z)) (SMP0079059); Cardiolipin Biosynthesis CL(18:1(11Z)/22:6(4Z,7Z,10Z,13Z,16Z,19Z)/18:1(9Z)/22:6(4Z,7Z,10Z,13Z,16Z,19Z)) (SMP0079060); Cardiolipin Biosynthesis CL(18:1(11Z)/22:6(4Z,7Z,10Z,13Z,16Z,19Z)/18:2(9Z,12Z)/18:1(11Z)) (SMP0079061); Cardiolipin Biosynthesis CL(18:1(11Z)/22:6(4Z,7Z,10Z,13Z,16Z,19Z)/18:2(9Z,12Z)/18:1(9Z)) (SMP0079062); Cardiolipin Biosynthesis CL(18:1(11Z)/22:6(4Z,7Z,10Z,13Z,16Z,19Z)/18:2(9Z,12Z)/18:2(9Z,12Z)) (SMP0079063); Cardiolipin Biosynthesis CL(18:1(11Z)/22:6(4Z,7Z,10Z,13Z,16Z,19Z)/18:2(9Z,12Z)/22:6(4Z,7Z,10Z,13Z,16Z,19Z)) (SMP0079064); Cardiolipin Biosynthesis CL(18:1(11Z)/22:6(4Z,7Z,10Z,13Z,16Z,19Z)/20:4(5Z,8Z,11Z,14Z)/18:1(11Z)) (SMP0079065); Cardiolipin Biosynthesis CL(18:1(11Z)/22:6(4Z,7Z,10Z,13Z,16Z,19Z)/20:4(5Z,8Z,11Z,14Z)/18:1(9Z)) (SMP0079066); Cardiolipin Biosynthesis CL(18:1(11Z)/22:6(4Z,7Z,10Z,13Z,16Z,19Z)/20:4(5Z,8Z,11Z,14Z)/20:4(5Z,8Z,11Z,14Z)) (SMP0079067); Cardiolipin Biosynthesis CL(18:1(11Z)/22:6(4Z,7Z,10Z,13Z,16Z,19Z)/20:4(5Z,8Z,11Z,14Z)/22:6(4Z,7Z,10Z,13Z,16Z,19Z)) (SMP0079068); Cardiolipin Biosynthesis CL(18:1(11Z)/22:6(4Z,7Z,10Z,13Z,16Z,19Z)/22:5(4Z,7Z,10Z,13Z,16Z)/18:1(11Z)) (SMP0079069); Cardiolipin Biosynthesis CL(18:1(11Z)/22:6(4Z,7Z,10Z,13Z,16Z,19Z)/22:5(4Z,7Z,10Z,13Z,16Z)/18:1(9Z)) (SMP0079070); Cardiolipin Biosynthesis CL(18:1(11Z)/22:6(4Z,7Z,10Z,13Z,16Z,19Z)/22:5(4Z,7Z,10Z,13Z,16Z)/22:5(4Z,7Z,10Z,13Z,16Z)) (SMP0079071); Cardiolipin Biosynthesis CL(18:1(11Z)/22:6(4Z,7Z,10Z,13Z,16Z,19Z)/22:5(4Z,7Z,10Z,13Z,16Z)/22:5(7Z,10Z,13Z,16Z,19Z)) (SMP0079072); Cardiolipin Biosynthesis CL(18:1(11Z)/22:6(4Z,7Z,10Z,13Z,16Z,19Z)/22:5(4Z,7Z,10Z,13Z,16Z)/22:6(4Z,7Z,10Z,13Z,16Z,19Z)) (SMP0079073); Cardiolipin Biosynthesis CL(18:1(11Z)/22:6(4Z,7Z,10Z,13Z,16Z,19Z)/22:5(7Z,10Z,13Z,16Z,19Z)/18:1(11Z)) (SMP0079074); Cardiolipin Biosynthesis CL(18:1(11Z)/22:6(4Z,7Z,10Z,13Z,16Z,19Z)/22:5(7Z,10Z,13Z,16Z,19Z)/18:1(9Z)) (SMP0079075); Cardiolipin Biosynthesis CL(18:1(11Z)/22:6(4Z,7Z,10Z,13Z,16Z,19Z)/22:5(7Z,10Z,13Z,16Z,19Z)/22:5(4Z,7Z,10Z,13Z,16Z)) (SMP0079076); Cardiolipin Biosynthesis CL(18:1(11Z)/22:6(4Z,7Z,10Z,13Z,16Z,19Z)/22:5(7Z,10Z,13Z,16Z,19Z)/22:5(7Z,10Z,13Z,16Z,19Z)) (SMP0079077); Cardiolipin Biosynthesis CL(18:1(11Z)/22:6(4Z,7Z,10Z,13Z,16Z,19Z)/22:5(7Z,10Z,13Z,16Z,19Z)/22:6(4Z,7Z,10Z,13Z,16Z,19Z)) (SMP0079078); Cardiolipin Biosynthesis CL(18:1(11Z)/22:6(4Z,7Z,10Z,13Z,16Z,19Z)/22:6(4Z,7Z,10Z,13Z,16Z,19Z)/16:0) (SMP0079079); Cardiolipin Biosynthesis CL(18:1(11Z)/22:6(4Z,7Z,10Z,13Z,16Z,19Z)/22:6(4Z,7Z,10Z,13Z,16Z,19Z)/16:1(9Z)) (SMP0079080); Cardiolipin Biosynthesis CL(18:1(11Z)/22:6(4Z,7Z,10Z,13Z,16Z,19Z)/22:6(4Z,7Z,10Z,13Z,16Z,19Z)/18:0) (SMP0079081); Cardiolipin Biosynthesis CL(18:1(11Z)/22:6(4Z,7Z,10Z,13Z,16Z,19Z)/22:6(4Z,7Z,10Z,13Z,16Z,19Z)/18:1(11Z)) (SMP0079082); Cardiolipin Biosynthesis CL(18:1(11Z)/22:6(4Z,7Z,10Z,13Z,16Z,19Z)/22:6(4Z,7Z,10Z,13Z,16Z,19Z)/18:1(9Z)) (SMP0079083); Cardiolipin Biosynthesis CL(18:1(11Z)/22:6(4Z,7Z,10Z,13Z,16Z,19Z)/22:6(4Z,7Z,10Z,13Z,16Z,19Z)/18:2(9Z,12Z)) (SMP0079084); Cardiolipin Biosynthesis CL(18:1(11Z)/22:6(4Z,7Z,10Z,13Z,16Z,19Z)/22:6(4Z,7Z,10Z,13Z,16Z,19Z)/20:4(5Z,8Z,11Z,14Z)) (SMP0079085); Cardiolipin Biosynthesis CL(18:1(11Z)/22:6(4Z,7Z,10Z,13Z,16Z,19Z)/22:6(4Z,7Z,10Z,13Z,16Z,19Z)/22:5(4Z,7Z,10Z,13Z,16Z)) (SMP0079086); Cardiolipin Biosynthesis CL(18:1(11Z)/22:6(4Z,7Z,10Z,13Z,16Z,19Z)/22:6(4Z,7Z,10Z,13Z,16Z,19Z)/22:5(7Z,10Z,13Z,16Z,19Z)) (SMP0079087); Cardiolipin Biosynthesis CL(18:1(11Z)/22:6(4Z,7Z,10Z,13Z,16Z,19Z)/22:6(4Z,7Z,10Z,13Z,16Z,19Z)/22:6(4Z,7Z,10Z,13Z,16Z,19Z)) (SMP0079088); Cardiolipin Biosynthesis CL(18:1(9Z)/16:0/18:1(9Z)/16:0) (SMP0079089); Cardiolipin Biosynthesis CL(18:1(9Z)/16:0/18:1(9Z)/16:1(9Z)) (SMP0079090); Cardiolipin Biosynthesis CL(18:1(9Z)/16:0/18:1(9Z)/18:0) (SMP0079091); Cardiolipin Biosynthesis CL(18:1(9Z)/16:0/18:1(9Z)/18:1(11Z)) (SMP0079092); Cardiolipin Biosynthesis CL(18:1(9Z)/16:0/18:1(9Z)/18:1(9Z)) (SMP0079093); Cardiolipin Biosynthesis CL(18:1(9Z)/16:0/18:1(9Z)/18:2(9Z,12Z)) (SMP0079094); Cardiolipin Biosynthesis CL(18:1(9Z)/16:0/18:1(9Z)/20:4(5Z,8Z,11Z,14Z)) (SMP0079095); Cardiolipin Biosynthesis CL(18:1(9Z)/16:0/18:1(9Z)/22:5(4Z,7Z,10Z,13Z,16Z)) (SMP0079096); Cardiolipin Biosynthesis CL(18:1(9Z)/16:0/18:1(9Z)/22:5(7Z,10Z,13Z,16Z,19Z)) (SMP0079097); Cardiolipin Biosynthesis CL(18:1(9Z)/16:0/18:1(9Z)/22:6(4Z,7Z,10Z,13Z,16Z,19Z)) (SMP0079098); Cardiolipin Biosynthesis CL(18:1(9Z)/16:0/18:2(9Z,12Z)/16:0) (SMP0079099); Cardiolipin Biosynthesis CL(18:1(9Z)/16:0/18:2(9Z,12Z)/18:1(11Z)) (SMP0079100); Cardiolipin Biosynthesis CL(18:1(9Z)/16:0/18:2(9Z,12Z)/18:1(9Z)) (SMP0079101); Cardiolipin Biosynthesis CL(18:1(9Z)/16:0/18:2(9Z,12Z)/18:2(9Z,12Z)) (SMP0079102); Cardiolipin Biosynthesis CL(18:1(9Z)/16:0/20:4(5Z,8Z,11Z,14Z)/16:0) (SMP0079103); Cardiolipin Biosynthesis CL(18:1(9Z)/16:0/20:4(5Z,8Z,11Z,14Z)/18:1(11Z)) (SMP0079104); Cardiolipin Biosynthesis CL(18:1(9Z)/16:0/20:4(5Z,8Z,11Z,14Z)/18:1(9Z)) (SMP0079105); Cardiolipin Biosynthesis CL(18:1(9Z)/16:0/20:4(5Z,8Z,11Z,14Z)/20:4(5Z,8Z,11Z,14Z)) (SMP0079106); Cardiolipin Biosynthesis CL(18:1(9Z)/16:0/22:5(4Z,7Z,10Z,13Z,16Z)/16:0) (SMP0079107); Cardiolipin Biosynthesis CL(18:1(9Z)/16:0/22:5(4Z,7Z,10Z,13Z,16Z)/18:1(11Z)) (SMP0079108); Cardiolipin Biosynthesis CL(18:1(9Z)/16:0/22:5(4Z,7Z,10Z,13Z,16Z)/18:1(9Z)) (SMP0079109); Cardiolipin Biosynthesis CL(18:1(9Z)/16:0/22:5(4Z,7Z,10Z,13Z,16Z)/22:5(4Z,7Z,10Z,13Z,16Z)) (SMP0079110); Cardiolipin Biosynthesis CL(18:1(9Z)/16:0/22:5(4Z,7Z,10Z,13Z,16Z)/22:5(7Z,10Z,13Z,16Z,19Z)) (SMP0079111); Cardiolipin Biosynthesis CL(18:1(9Z)/16:0/22:5(7Z,10Z,13Z,16Z,19Z)/16:0) (SMP0079112); Cardiolipin Biosynthesis CL(18:1(9Z)/16:0/22:5(7Z,10Z,13Z,16Z,19Z)/18:1(11Z)) (SMP0079113); Cardiolipin Biosynthesis CL(18:1(9Z)/16:0/22:5(7Z,10Z,13Z,16Z,19Z)/18:1(9Z)) (SMP0079114); Cardiolipin Biosynthesis CL(18:1(9Z)/16:0/22:5(7Z,10Z,13Z,16Z,19Z)/22:5(4Z,7Z,10Z,13Z,16Z)) (SMP0079115); Cardiolipin Biosynthesis CL(18:1(9Z)/16:0/22:5(7Z,10Z,13Z,16Z,19Z)/22:5(7Z,10Z,13Z,16Z,19Z)) (SMP0079116); Cardiolipin Biosynthesis CL(18:1(9Z)/16:0/22:6(4Z,7Z,10Z,13Z,16Z,19Z)/16:0) (SMP0079117); Cardiolipin Biosynthesis CL(18:1(9Z)/16:0/22:6(4Z,7Z,10Z,13Z,16Z,19Z)/18:1(11Z)) (SMP0079118); Cardiolipin Biosynthesis CL(18:1(9Z)/16:0/22:6(4Z,7Z,10Z,13Z,16Z,19Z)/18:1(9Z)) (SMP0079119); Cardiolipin Biosynthesis CL(18:1(9Z)/16:0/22:6(4Z,7Z,10Z,13Z,16Z,19Z)/22:6(4Z,7Z,10Z,13Z,16Z,19Z)) (SMP0079120); Cardiolipin Biosynthesis CL(18:1(9Z)/16:1(9Z)/18:1(9Z)/16:1(9Z)) (SMP0079121); Cardiolipin Biosynthesis CL(18:1(9Z)/16:1(9Z)/18:1(9Z)/18:1(11Z)) (SMP0079122); Cardiolipin Biosynthesis CL(18:1(9Z)/16:1(9Z)/18:1(9Z)/18:1(9Z)) (SMP0079123); Cardiolipin Biosynthesis CL(18:1(9Z)/16:1(9Z)/18:1(9Z)/18:2(9Z,12Z)) (SMP0079124); Cardiolipin Biosynthesis CL(18:1(9Z)/16:1(9Z)/18:1(9Z)/20:4(5Z,8Z,11Z,14Z)) (SMP0079125); Cardiolipin Biosynthesis CL(18:1(9Z)/16:1(9Z)/18:1(9Z)/22:5(4Z,7Z,10Z,13Z,16Z)) (SMP0079126); Cardiolipin Biosynthesis CL(18:1(9Z)/16:1(9Z)/18:1(9Z)/22:5(7Z,10Z,13Z,16Z,19Z)) (SMP0079127); Cardiolipin Biosynthesis CL(18:1(9Z)/16:1(9Z)/18:1(9Z)/22:6(4Z,7Z,10Z,13Z,16Z,19Z)) (SMP0079128); Cardiolipin Biosynthesis CL(18:1(9Z)/16:1(9Z)/18:2(9Z,12Z)/16:1(9Z)) (SMP0079129); Cardiolipin Biosynthesis CL(18:1(9Z)/16:1(9Z)/18:2(9Z,12Z)/18:1(11Z)) (SMP0079130); Cardiolipin Biosynthesis CL(18:1(9Z)/16:1(9Z)/18:2(9Z,12Z)/18:1(9Z)) (SMP0079131); Cardiolipin Biosynthesis CL(18:1(9Z)/16:1(9Z)/18:2(9Z,12Z)/18:2(9Z,12Z)) (SMP0079132); Cardiolipin Biosynthesis CL(18:1(9Z)/16:1(9Z)/20:4(5Z,8Z,11Z,14Z)/16:1(9Z)) (SMP0079133); Cardiolipin Biosynthesis CL(18:1(9Z)/16:1(9Z)/20:4(5Z,8Z,11Z,14Z)/18:1(11Z)) (SMP0079134); Cardiolipin Biosynthesis CL(18:1(9Z)/16:1(9Z)/20:4(5Z,8Z,11Z,14Z)/18:1(9Z)) (SMP0079135); Cardiolipin Biosynthesis CL(18:1(9Z)/16:1(9Z)/20:4(5Z,8Z,11Z,14Z)/20:4(5Z,8Z,11Z,14Z)) (SMP0079136); Cardiolipin Biosynthesis CL(18:1(9Z)/16:1(9Z)/22:5(4Z,7Z,10Z,13Z,16Z)/16:1(9Z)) (SMP0079137); Cardiolipin Biosynthesis CL(18:1(9Z)/16:1(9Z)/22:5(4Z,7Z,10Z,13Z,16Z)/18:1(11Z)) (SMP0079138); Cardiolipin Biosynthesis CL(18:1(9Z)/16:1(9Z)/22:5(4Z,7Z,10Z,13Z,16Z)/18:1(9Z)) (SMP0079139); Cardiolipin Biosynthesis CL(18:1(9Z)/16:1(9Z)/22:5(4Z,7Z,10Z,13Z,16Z)/22:5(4Z,7Z,10Z,13Z,16Z)) (SMP0079140); Cardiolipin Biosynthesis CL(18:1(9Z)/16:1(9Z)/22:5(4Z,7Z,10Z,13Z,16Z)/22:5(7Z,10Z,13Z,16Z,19Z)) (SMP0079141); Cardiolipin Biosynthesis CL(18:1(9Z)/16:1(9Z)/22:5(7Z,10Z,13Z,16Z,19Z)/16:1(9Z)) (SMP0079142); Cardiolipin Biosynthesis CL(18:1(9Z)/16:1(9Z)/22:5(7Z,10Z,13Z,16Z,19Z)/18:1(11Z)) (SMP0079143); Cardiolipin Biosynthesis CL(18:1(9Z)/16:1(9Z)/22:5(7Z,10Z,13Z,16Z,19Z)/18:1(9Z)) (SMP0079144); Cardiolipin Biosynthesis CL(18:1(9Z)/16:1(9Z)/22:5(7Z,10Z,13Z,16Z,19Z)/22:5(4Z,7Z,10Z,13Z,16Z)) (SMP0079145); Cardiolipin Biosynthesis CL(18:1(9Z)/16:1(9Z)/22:5(7Z,10Z,13Z,16Z,19Z)/22:5(7Z,10Z,13Z,16Z,19Z)) (SMP0079146); Cardiolipin Biosynthesis CL(18:1(9Z)/16:1(9Z)/22:6(4Z,7Z,10Z,13Z,16Z,19Z)/16:1(9Z)) (SMP0079147); Cardiolipin Biosynthesis CL(18:1(9Z)/16:1(9Z)/22:6(4Z,7Z,10Z,13Z,16Z,19Z)/18:1(11Z)) (SMP0079148); Cardiolipin Biosynthesis CL(18:1(9Z)/16:1(9Z)/22:6(4Z,7Z,10Z,13Z,16Z,19Z)/18:1(9Z)) (SMP0079149); Cardiolipin Biosynthesis CL(18:1(9Z)/16:1(9Z)/22:6(4Z,7Z,10Z,13Z,16Z,19Z)/22:6(4Z,7Z,10Z,13Z,16Z,19Z)) (SMP0079150); Cardiolipin Biosynthesis CL(18:1(9Z)/18:0/18:1(9Z)/16:1(9Z)) (SMP0079151); Cardiolipin Biosynthesis CL(18:1(9Z)/18:0/18:1(9Z)/18:0) (SMP0079152); Cardiolipin Biosynthesis CL(18:1(9Z)/18:0/18:1(9Z)/18:1(11Z)) (SMP0079153); Cardiolipin Biosynthesis CL(18:1(9Z)/18:0/18:1(9Z)/18:1(9Z)) (SMP0079154); Cardiolipin Biosynthesis CL(18:1(9Z)/18:0/18:1(9Z)/18:2(9Z,12Z)) (SMP0079155); Cardiolipin Biosynthesis CL(18:1(9Z)/18:0/18:1(9Z)/20:4(5Z,8Z,11Z,14Z)) (SMP0079156); Cardiolipin Biosynthesis CL(18:1(9Z)/18:0/18:1(9Z)/22:5(4Z,7Z,10Z,13Z,16Z)) (SMP0079157); Cardiolipin Biosynthesis CL(18:1(9Z)/18:0/18:1(9Z)/22:5(7Z,10Z,13Z,16Z,19Z)) (SMP0079158); Cardiolipin Biosynthesis CL(18:1(9Z)/18:0/18:1(9Z)/22:6(4Z,7Z,10Z,13Z,16Z,19Z)) (SMP0079159); Cardiolipin Biosynthesis CL(18:1(9Z)/18:0/18:2(9Z,12Z)/18:0) (SMP0079160); Cardiolipin Biosynthesis CL(18:1(9Z)/18:0/18:2(9Z,12Z)/18:1(11Z)) (SMP0079161); Cardiolipin Biosynthesis CL(18:1(9Z)/18:0/18:2(9Z,12Z)/18:1(9Z)) (SMP0079162); Cardiolipin Biosynthesis CL(18:1(9Z)/18:0/18:2(9Z,12Z)/18:2(9Z,12Z)) (SMP0079163); Cardiolipin Biosynthesis CL(18:1(9Z)/18:0/20:4(5Z,8Z,11Z,14Z)/18:0) (SMP0079164); Cardiolipin Biosynthesis CL(18:1(9Z)/18:0/20:4(5Z,8Z,11Z,14Z)/18:1(11Z)) (SMP0079165); Cardiolipin Biosynthesis CL(18:1(9Z)/18:0/20:4(5Z,8Z,11Z,14Z)/18:1(9Z)) (SMP0079166); Cardiolipin Biosynthesis CL(18:1(9Z)/18:0/20:4(5Z,8Z,11Z,14Z)/20:4(5Z,8Z,11Z,14Z)) (SMP0079167); Cardiolipin Biosynthesis CL(18:1(9Z)/18:0/22:5(4Z,7Z,10Z,13Z,16Z)/18:0) (SMP0079168); Cardiolipin Biosynthesis CL(18:1(9Z)/18:0/22:5(4Z,7Z,10Z,13Z,16Z)/18:1(11Z)) (SMP0079169); Cardiolipin Biosynthesis CL(18:1(9Z)/18:0/22:5(4Z,7Z,10Z,13Z,16Z)/18:1(9Z)) (SMP0079170); Cardiolipin Biosynthesis CL(18:1(9Z)/18:0/22:5(4Z,7Z,10Z,13Z,16Z)/22:5(4Z,7Z,10Z,13Z,16Z)) (SMP0079171); Cardiolipin Biosynthesis CL(18:1(9Z)/18:0/22:5(4Z,7Z,10Z,13Z,16Z)/22:5(7Z,10Z,13Z,16Z,19Z)) (SMP0079172); Cardiolipin Biosynthesis CL(18:1(9Z)/18:0/22:5(7Z,10Z,13Z,16Z,19Z)/18:0) (SMP0079173); Cardiolipin Biosynthesis CL(18:1(9Z)/18:0/22:5(7Z,10Z,13Z,16Z,19Z)/18:1(11Z)) (SMP0079174); Cardiolipin Biosynthesis CL(18:1(9Z)/18:0/22:5(7Z,10Z,13Z,16Z,19Z)/18:1(9Z)) (SMP0079175); Cardiolipin Biosynthesis CL(18:1(9Z)/18:0/22:5(7Z,10Z,13Z,16Z,19Z)/22:5(4Z,7Z,10Z,13Z,16Z)) (SMP0079176); Cardiolipin Biosynthesis CL(18:1(9Z)/18:0/22:5(7Z,10Z,13Z,16Z,19Z)/22:5(7Z,10Z,13Z,16Z,19Z)) (SMP0079177); Cardiolipin Biosynthesis CL(18:1(9Z)/18:0/22:6(4Z,7Z,10Z,13Z,16Z,19Z)/18:0) (SMP0079178); Cardiolipin Biosynthesis CL(18:1(9Z)/18:0/22:6(4Z,7Z,10Z,13Z,16Z,19Z)/18:1(11Z)) (SMP0079179); Cardiolipin Biosynthesis CL(18:1(9Z)/18:0/22:6(4Z,7Z,10Z,13Z,16Z,19Z)/18:1(9Z)) (SMP0079180); Cardiolipin Biosynthesis CL(18:1(9Z)/18:0/22:6(4Z,7Z,10Z,13Z,16Z,19Z)/22:6(4Z,7Z,10Z,13Z,16Z,19Z)) (SMP0079181); Cardiolipin Biosynthesis CL(18:1(9Z)/18:1(11Z)/18:1(9Z)/18:1(11Z)) (SMP0079182); Cardiolipin Biosynthesis CL(18:1(9Z)/18:1(11Z)/18:1(9Z)/18:1(9Z)) (SMP0079183); Cardiolipin Biosynthesis CL(18:1(9Z)/18:1(11Z)/18:1(9Z)/18:2(9Z,12Z)) (SMP0079184); Cardiolipin Biosynthesis CL(18:1(9Z)/18:1(11Z)/18:1(9Z)/20:4(5Z,8Z,11Z,14Z)) (SMP0079185); Cardiolipin Biosynthesis CL(18:1(9Z)/18:1(11Z)/18:1(9Z)/22:5(4Z,7Z,10Z,13Z,16Z)) (SMP0079186); Cardiolipin Biosynthesis CL(18:1(9Z)/18:1(11Z)/18:1(9Z)/22:5(7Z,10Z,13Z,16Z,19Z)) (SMP0079187); Cardiolipin Biosynthesis CL(18:1(9Z)/18:1(11Z)/18:1(9Z)/22:6(4Z,7Z,10Z,13Z,16Z,19Z)) (SMP0079188); Cardiolipin Biosynthesis CL(18:1(9Z)/18:1(11Z)/18:2(9Z,12Z)/16:0) (SMP0079189); Cardiolipin Biosynthesis CL(18:1(9Z)/18:1(11Z)/18:2(9Z,12Z)/16:1(9Z)) (SMP0079190); Cardiolipin Biosynthesis CL(18:1(9Z)/18:1(11Z)/18:2(9Z,12Z)/18:0) (SMP0079191); Cardiolipin Biosynthesis CL(18:1(9Z)/18:1(11Z)/18:2(9Z,12Z)/18:1(11Z)) (SMP0079192); Cardiolipin Biosynthesis CL(18:1(9Z)/18:1(11Z)/18:2(9Z,12Z)/18:1(9Z)) (SMP0079193); Cardiolipin Biosynthesis CL(18:1(9Z)/18:1(11Z)/18:2(9Z,12Z)/18:2(9Z,12Z)) (SMP0079194); Cardiolipin Biosynthesis CL(18:1(9Z)/18:1(11Z)/18:2(9Z,12Z)/20:4(5Z,8Z,11Z,14Z)) (SMP0079195); Cardiolipin Biosynthesis CL(18:1(9Z)/18:1(11Z)/18:2(9Z,12Z)/22:5(4Z,7Z,10Z,13Z,16Z)) (SMP0079196); Cardiolipin Biosynthesis CL(18:1(9Z)/18:1(11Z)/18:2(9Z,12Z)/22:5(7Z,10Z,13Z,16Z,19Z)) (SMP0079197); Cardiolipin Biosynthesis CL(18:1(9Z)/18:1(11Z)/18:2(9Z,12Z)/22:6(4Z,7Z,10Z,13Z,16Z,19Z)) (SMP0079198); Cardiolipin Biosynthesis CL(18:1(9Z)/18:1(11Z)/20:4(5Z,8Z,11Z,14Z)/16:0) (SMP0079199); Cardiolipin Biosynthesis CL(18:1(9Z)/18:1(11Z)/20:4(5Z,8Z,11Z,14Z)/16:1(9Z)) (SMP0079200); Cardiolipin Biosynthesis CL(18:1(9Z)/18:1(11Z)/20:4(5Z,8Z,11Z,14Z)/18:0) (SMP0079201); Cardiolipin Biosynthesis CL(18:1(9Z)/18:1(11Z)/20:4(5Z,8Z,11Z,14Z)/18:1(11Z)) (SMP0079202); Cardiolipin Biosynthesis CL(18:1(9Z)/18:1(11Z)/20:4(5Z,8Z,11Z,14Z)/18:1(9Z)) (SMP0079203); Cardiolipin Biosynthesis CL(18:1(9Z)/18:1(11Z)/20:4(5Z,8Z,11Z,14Z)/18:2(9Z,12Z)) (SMP0079204); Cardiolipin Biosynthesis CL(18:1(9Z)/18:1(11Z)/20:4(5Z,8Z,11Z,14Z)/20:4(5Z,8Z,11Z,14Z)) (SMP0079205); Cardiolipin Biosynthesis CL(18:1(9Z)/18:1(11Z)/20:4(5Z,8Z,11Z,14Z)/22:5(4Z,7Z,10Z,13Z,16Z)) (SMP0079206); Cardiolipin Biosynthesis CL(18:1(9Z)/18:1(11Z)/20:4(5Z,8Z,11Z,14Z)/22:5(7Z,10Z,13Z,16Z,19Z)) (SMP0079207); Cardiolipin Biosynthesis CL(18:1(9Z)/18:1(11Z)/20:4(5Z,8Z,11Z,14Z)/22:6(4Z,7Z,10Z,13Z,16Z,19Z)) (SMP0079208); Cardiolipin Biosynthesis CL(18:1(9Z)/18:1(11Z)/22:5(4Z,7Z,10Z,13Z,16Z)/16:0) (SMP0079209); Cardiolipin Biosynthesis CL(18:1(9Z)/18:1(11Z)/22:5(4Z,7Z,10Z,13Z,16Z)/16:1(9Z)) (SMP0079210); Cardiolipin Biosynthesis CL(18:1(9Z)/18:1(11Z)/22:5(4Z,7Z,10Z,13Z,16Z)/18:0) (SMP0079211); Cardiolipin Biosynthesis CL(18:1(9Z)/18:1(11Z)/22:5(4Z,7Z,10Z,13Z,16Z)/18:1(11Z)) (SMP0079212); Cardiolipin Biosynthesis CL(18:1(9Z)/18:1(11Z)/22:5(4Z,7Z,10Z,13Z,16Z)/18:1(9Z)) (SMP0079213); Cardiolipin Biosynthesis CL(18:1(9Z)/18:1(11Z)/22:5(4Z,7Z,10Z,13Z,16Z)/18:2(9Z,12Z)) (SMP0079214); Cardiolipin Biosynthesis CL(18:1(9Z)/18:1(11Z)/22:5(4Z,7Z,10Z,13Z,16Z)/20:4(5Z,8Z,11Z,14Z)) (SMP0079215); Cardiolipin Biosynthesis CL(18:1(9Z)/18:1(11Z)/22:5(4Z,7Z,10Z,13Z,16Z)/22:5(4Z,7Z,10Z,13Z,16Z)) (SMP0079216); Cardiolipin Biosynthesis CL(18:1(9Z)/18:1(11Z)/22:5(4Z,7Z,10Z,13Z,16Z)/22:5(7Z,10Z,13Z,16Z,19Z)) (SMP0079217); Cardiolipin Biosynthesis CL(18:1(9Z)/18:1(11Z)/22:5(4Z,7Z,10Z,13Z,16Z)/22:6(4Z,7Z,10Z,13Z,16Z,19Z)) (SMP0079218); Cardiolipin Biosynthesis CL(18:1(9Z)/18:1(11Z)/22:5(7Z,10Z,13Z,16Z,19Z)/16:0) (SMP0079219); Cardiolipin Biosynthesis CL(18:1(9Z)/18:1(11Z)/22:5(7Z,10Z,13Z,16Z,19Z)/16:1(9Z)) (SMP0079220); Cardiolipin Biosynthesis CL(18:1(9Z)/18:1(11Z)/22:5(7Z,10Z,13Z,16Z,19Z)/18:0) (SMP0079221); Cardiolipin Biosynthesis CL(18:1(9Z)/18:1(11Z)/22:5(7Z,10Z,13Z,16Z,19Z)/18:1(11Z)) (SMP0079222); Cardiolipin Biosynthesis CL(18:1(9Z)/18:1(11Z)/22:5(7Z,10Z,13Z,16Z,19Z)/18:1(9Z)) (SMP0079223); Cardiolipin Biosynthesis CL(18:1(9Z)/18:1(11Z)/22:5(7Z,10Z,13Z,16Z,19Z)/18:2(9Z,12Z)) (SMP0079224); Cardiolipin Biosynthesis CL(18:1(9Z)/18:1(11Z)/22:5(7Z,10Z,13Z,16Z,19Z)/20:4(5Z,8Z,11Z,14Z)) (SMP0079225); Cardiolipin Biosynthesis CL(18:1(9Z)/18:1(11Z)/22:5(7Z,10Z,13Z,16Z,19Z)/22:5(4Z,7Z,10Z,13Z,16Z)) (SMP0079226); Cardiolipin Biosynthesis CL(18:1(9Z)/18:1(11Z)/22:5(7Z,10Z,13Z,16Z,19Z)/22:5(7Z,10Z,13Z,16Z,19Z)) (SMP0079227); Cardiolipin Biosynthesis CL(18:1(9Z)/18:1(11Z)/22:5(7Z,10Z,13Z,16Z,19Z)/22:6(4Z,7Z,10Z,13Z,16Z,19Z)) (SMP0079228); Cardiolipin Biosynthesis CL(18:1(9Z)/18:1(11Z)/22:6(4Z,7Z,10Z,13Z,16Z,19Z)/16:0) (SMP0079229); Cardiolipin Biosynthesis CL(18:1(9Z)/18:1(11Z)/22:6(4Z,7Z,10Z,13Z,16Z,19Z)/16:1(9Z)) (SMP0079230); Cardiolipin Biosynthesis CL(18:1(9Z)/18:1(11Z)/22:6(4Z,7Z,10Z,13Z,16Z,19Z)/18:0) (SMP0079231); Cardiolipin Biosynthesis CL(18:1(9Z)/18:1(11Z)/22:6(4Z,7Z,10Z,13Z,16Z,19Z)/18:1(11Z)) (SMP0079232); Cardiolipin Biosynthesis CL(18:1(9Z)/18:1(11Z)/22:6(4Z,7Z,10Z,13Z,16Z,19Z)/18:1(9Z)) (SMP0079233); Cardiolipin Biosynthesis CL(18:1(9Z)/18:1(11Z)/22:6(4Z,7Z,10Z,13Z,16Z,19Z)/18:2(9Z,12Z)) (SMP0079234); Cardiolipin Biosynthesis CL(18:1(9Z)/18:1(11Z)/22:6(4Z,7Z,10Z,13Z,16Z,19Z)/20:4(5Z,8Z,11Z,14Z)) (SMP0079235); Cardiolipin Biosynthesis CL(18:1(9Z)/18:1(11Z)/22:6(4Z,7Z,10Z,13Z,16Z,19Z)/22:5(4Z,7Z,10Z,13Z,16Z)) (SMP0079236); Cardiolipin Biosynthesis CL(18:1(9Z)/18:1(11Z)/22:6(4Z,7Z,10Z,13Z,16Z,19Z)/22:5(7Z,10Z,13Z,16Z,19Z)) (SMP0079237); Cardiolipin Biosynthesis CL(18:1(9Z)/18:1(11Z)/22:6(4Z,7Z,10Z,13Z,16Z,19Z)/22:6(4Z,7Z,10Z,13Z,16Z,19Z)) (SMP0079238); Cardiolipin Biosynthesis CL(18:1(9Z)/18:1(9Z)/18:1(9Z)/18:1(9Z)) (SMP0079239); Cardiolipin Biosynthesis CL(18:1(9Z)/18:1(9Z)/18:1(9Z)/18:2(9Z,12Z)) (SMP0079240); Cardiolipin Biosynthesis CL(18:1(9Z)/18:1(9Z)/18:1(9Z)/20:4(5Z,8Z,11Z,14Z)) (SMP0079241); Cardiolipin Biosynthesis CL(18:1(9Z)/18:1(9Z)/18:1(9Z)/22:5(4Z,7Z,10Z,13Z,16Z)) (SMP0079242); Cardiolipin Biosynthesis CL(18:1(9Z)/18:1(9Z)/18:1(9Z)/22:5(7Z,10Z,13Z,16Z,19Z)) (SMP0079243); Cardiolipin Biosynthesis CL(18:1(9Z)/18:1(9Z)/18:1(9Z)/22:6(4Z,7Z,10Z,13Z,16Z,19Z)) (SMP0079244); Cardiolipin Biosynthesis CL(18:1(9Z)/18:1(9Z)/18:2(9Z,12Z)/16:0) (SMP0079245); Cardiolipin Biosynthesis CL(18:1(9Z)/18:1(9Z)/18:2(9Z,12Z)/16:1(9Z)) (SMP0079246); Cardiolipin Biosynthesis CL(18:1(9Z)/18:1(9Z)/18:2(9Z,12Z)/18:0) (SMP0079247); Cardiolipin Biosynthesis CL(18:1(9Z)/18:1(9Z)/18:2(9Z,12Z)/18:1(11Z)) (SMP0079248); Cardiolipin Biosynthesis CL(18:1(9Z)/18:1(9Z)/18:2(9Z,12Z)/18:1(9Z)) (SMP0079249); Cardiolipin Biosynthesis CL(18:1(9Z)/18:1(9Z)/18:2(9Z,12Z)/18:2(9Z,12Z)) (SMP0079250); Cardiolipin Biosynthesis CL(18:1(9Z)/18:1(9Z)/18:2(9Z,12Z)/20:4(5Z,8Z,11Z,14Z)) (SMP0079251); Cardiolipin Biosynthesis CL(18:1(9Z)/18:1(9Z)/18:2(9Z,12Z)/22:5(4Z,7Z,10Z,13Z,16Z)) (SMP0079252); Cardiolipin Biosynthesis CL(18:1(9Z)/18:1(9Z)/18:2(9Z,12Z)/22:5(7Z,10Z,13Z,16Z,19Z)) (SMP0079253); Cardiolipin Biosynthesis CL(18:1(9Z)/18:1(9Z)/18:2(9Z,12Z)/22:6(4Z,7Z,10Z,13Z,16Z,19Z)) (SMP0079254); Cardiolipin Biosynthesis CL(18:1(9Z)/18:1(9Z)/20:4(5Z,8Z,11Z,14Z)/16:0) (SMP0079255); Cardiolipin Biosynthesis CL(18:1(9Z)/18:1(9Z)/20:4(5Z,8Z,11Z,14Z)/16:1(9Z)) (SMP0079256); Cardiolipin Biosynthesis CL(18:1(9Z)/18:1(9Z)/20:4(5Z,8Z,11Z,14Z)/18:0) (SMP0079257); Cardiolipin Biosynthesis CL(18:1(9Z)/18:1(9Z)/20:4(5Z,8Z,11Z,14Z)/18:1(11Z)) (SMP0079258); Cardiolipin Biosynthesis CL(18:1(9Z)/18:1(9Z)/20:4(5Z,8Z,11Z,14Z)/18:1(9Z)) (SMP0079259); Cardiolipin Biosynthesis CL(18:1(9Z)/18:1(9Z)/20:4(5Z,8Z,11Z,14Z)/18:2(9Z,12Z)) (SMP0079260); Cardiolipin Biosynthesis CL(18:1(9Z)/18:1(9Z)/20:4(5Z,8Z,11Z,14Z)/20:4(5Z,8Z,11Z,14Z)) (SMP0079261); Cardiolipin Biosynthesis CL(18:1(9Z)/18:1(9Z)/20:4(5Z,8Z,11Z,14Z)/22:5(4Z,7Z,10Z,13Z,16Z)) (SMP0079262); Cardiolipin Biosynthesis CL(18:1(9Z)/18:1(9Z)/20:4(5Z,8Z,11Z,14Z)/22:5(7Z,10Z,13Z,16Z,19Z)) (SMP0079263); Cardiolipin Biosynthesis CL(18:1(9Z)/18:1(9Z)/20:4(5Z,8Z,11Z,14Z)/22:6(4Z,7Z,10Z,13Z,16Z,19Z)) (SMP0079264); Cardiolipin Biosynthesis CL(18:1(9Z)/18:1(9Z)/22:5(4Z,7Z,10Z,13Z,16Z)/16:0) (SMP0079265); Cardiolipin Biosynthesis CL(18:1(9Z)/18:1(9Z)/22:5(4Z,7Z,10Z,13Z,16Z)/16:1(9Z)) (SMP0079266); Cardiolipin Biosynthesis CL(18:1(9Z)/18:1(9Z)/22:5(4Z,7Z,10Z,13Z,16Z)/18:0) (SMP0079267); Cardiolipin Biosynthesis CL(18:1(9Z)/18:1(9Z)/22:5(4Z,7Z,10Z,13Z,16Z)/18:1(11Z)) (SMP0079268); Cardiolipin Biosynthesis CL(18:1(9Z)/18:1(9Z)/22:5(4Z,7Z,10Z,13Z,16Z)/18:1(9Z)) (SMP0079269); Cardiolipin Biosynthesis CL(18:1(9Z)/18:1(9Z)/22:5(4Z,7Z,10Z,13Z,16Z)/18:2(9Z,12Z)) (SMP0079270); Cardiolipin Biosynthesis CL(18:1(9Z)/18:1(9Z)/22:5(4Z,7Z,10Z,13Z,16Z)/20:4(5Z,8Z,11Z,14Z)) (SMP0079271)

Protein: Dihydroxyacetone phosphate acyltransferase (gene GNPAT, UniProt A4IF87, BMDBP00212) (part 9 of 47)